LPS O-antigen biosynthesis in Neisseria meningitidis serogroup A / serotype 4A (strain DSM 15465 / Z2491)

Class: Bacterial outer membrane biogenesis

Member: dTDP-glucose 4,6-dehydratase, gene rfbB1 (NMA0189), UniProt Q9S642, EC 4.2.1.46
  dTDP-alpha-D-glucose = dTDP-4-dehydro-6-deoxy-alpha-D-glucose + H2O [RHEA:17221]
  Cofactors: NAD(+)
  Evidence for the pathway: by similarity
